Regulog: CymR - Bacillales
Species: Bacillales
Database: RegPrecise 3
Biological process: Cysteine metabolism
Effector: O-acetyl-L-serine; CysK, cysteine synthetase
Regulator family: Rrf2
Regulator type: Transcription factor
Regulation mode: repressor
Genomes: Bacillus clausii KSM-K16 (11 genes); Oceanobacillus iheyensis HTE831 (13 genes); Bacillus subtilis subsp. subtilis str. 168 (32 genes); Bacillus cereus ATCC 14579 (16 genes); Geobacillus kaustophilus HTA426 (4 genes); Bacillus halodurans C-125 (14 genes); Bacillus licheniformis DSM 13 (11 genes); Bacillus pumilus SAFR-032 (14 genes); Paenibacillus sp. JDR-2 (29 genes); Bacillus amyloliquefaciens FZB42 (31 genes); Anoxybacillus flavithermus WK1 (16 genes)
Most common sites: AAATACCGAGTTTGTTAATCAGGATAA, TAATTCCCACTTGACTCATATGATTAT, TAAAACCAATGAAGATACTAGGGATTG, CAATTCACATTGTATTACTATGAATTA, TTATACCTATTGACTTACTAGGCATTA, TAATTCGTAGTAAATTAATTGGAATTA

Regulated gene orthologs, most conserved first:
- cysK (Cysteine synthase (EC 2.5.1.47)): 11 of 11 genomes (ABC0109, OB0084, BSU00730, BC0075, GK0065, BH0088, BLi00089, BPUM_0057, Pjdr2_0074, RBAM_000840, Aflv_0065)
- yrrT (SAM-dependent methyltransferase): 8 of 11 genomes (BSU27280, BC4369, GK2543, BLi02856, BPUM_2363, Pjdr2_5106, RBAM_024380, Aflv_0758)
- mtn (5'-methylthioadenosine nucleosidase (EC 3.2.2.16) / S-adenosylhomocysteine nucleosidase (EC 3.2.2.9)): 7 of 11 genomes (BSU27270, BC4368, GK2542, BLi02855, BPUM_2362, RBAM_024370, Aflv_0759)
- mccA (Cystathionine beta-synthase (EC 4.2.1.22)): 7 of 11 genomes (BSU27260, BC4367, BLi02854, BPUM_2361, Pjdr2_5105, RBAM_024360, Aflv_0760)
- mccB (Cystathionine gamma-lyase (EC 4.4.1.1)): 7 of 11 genomes (BSU27250, BC4366, BLi02853, BPUM_2360, Pjdr2_5104, RBAM_024350, Aflv_0761)
- cysH (Phosphoadenylyl-sulfate reductase (EC 1.8.4.8)): 6 of 11 genomes (ABC0611, OB1652, BH1486, Pjdr2_5647, RBAM_015400, Aflv_0316)
- yhcL (Sodium-cystine symporter): 6 of 11 genomes (ABC2897, OB2714, BSU09130, BC4242, BLi00975, Pjdr2_6037)
- sat (Sulfate adenylyltransferase, dissimilatory-type (EC 2.7.7.4)): 5 of 11 genomes (ABC0612, OB1659, BH1487, RBAM_015420, Aflv_0314)
- cysC (Adenylylsulfate kinase (EC 2.7.1.25)): 5 of 11 genomes (ABC0614, OB1661, BH1489, RBAM_015430, Aflv_0313)
- cysJ (Sulfite reductase [NADPH] flavoprotein alpha-component (EC 1.8.1.2)): 5 of 11 genomes (ABC0618, OB1653, BH0609, BLi01302, Aflv_1597)
- yvgQ (Sulfite reductase [NADPH] hemoprotein beta-component (EC 1.8.1.2)): 5 of 11 genomes (ABC0619, OB1654, BH0610, BLi01303, Aflv_1596)
- ydbM (Acyl-CoA dehydrogenase, short-chain specific (EC 1.3.99.2)): 5 of 11 genomes (OB0293, BSU04520, BLi00540, BPUM_2341, RBAM_004850)
- yrhC (Hypothetical protein): 5 of 11 genomes (BSU27240, BLi02852, BPUM_2359, RBAM_024340, Aflv_0762)
- cysP (Sulfate permease, Pit-type): 4 of 11 genomes (ABC0613, BH1488, RBAM_015410, Aflv_0315)
- sirB (Sirohydrochlorin ferrochelatase (EC 4.99.1.4)): 4 of 11 genomes (ABC0616, OB1656, RBAM_015450, Aflv_0311)
- sirC (Siroheme synthase / Precorrin-2 oxidase (EC 1.3.1.76)): 4 of 11 genomes (ABC0617, OB1657, RBAM_015460, Aflv_0310)
- yxeK (Putative monooxygenase): 4 of 11 genomes (BSU39520, BPUM_0345, Pjdr2_6183, RBAM_003900)
- ylnD (Uroporphyrinogen-III methyltransferase (EC 2.1.1.107)): 3 of 11 genomes (OB1655, RBAM_015440, Aflv_0312)
- ytmI (Putative N-acetyltransferase): 3 of 11 genomes (BSU29390, Pjdr2_5233, RBAM_030850)
- ytmL (Sulfur-containing amino acid ABC transporter (permease)): 3 of 11 genomes (BSU29360, Pjdr2_5231, RBAM_030820)
- ytmM (Sulfur-containing amino acid ABC transporter (permease)): 3 of 11 genomes (BSU29350, Pjdr2_5230, RBAM_030810)
- ytmN (Sulfur-containing amino-acid ABC transporter (ATP-binding protein)): 3 of 11 genomes (BSU29340, Pjdr2_5229, RBAM_030800)
- ytnM (Hypothetical protein): 3 of 11 genomes (BSU29280, BC3050, GK1638)
- ssuB (Aliphatic sulfonate ABC transporter (ATP-binding protein)): 3 of 11 genomes (BSU08830, BC2912, Pjdr2_0756)
- ssuA (Aliphatic sulfonate ABC transporter (binding lipoprotein)): 3 of 11 genomes (BSU08840, BC2911, Pjdr2_0760)
- yxeL (Putative acetyltransferase): 3 of 11 genomes (BSU39510, BPUM_0346, RBAM_003910)
- yxeM (Amino acid ABC superfamily ATP binding cassette transporter, binding protein): 3 of 11 genomes (BSU39500, BPUM_0347, RBAM_003920)
- yxeN (Amino acid ABC superfamily ATP binding cassette transporter, membrane protein): 3 of 11 genomes (BSU39490, BPUM_0348, RBAM_003930)
- yxeO (Amino acid ABC superfamily ATP binding cassette transporter, ABC protein): 3 of 11 genomes (BSU39480, BPUM_0349, RBAM_003940)
- yxeP (Uncharacterized hydrolase): 3 of 11 genomes (BSU39470, BPUM_0350, RBAM_003950)
- yxeQ (Hypothetical protein): 3 of 11 genomes (BSU39460, BPUM_0351, RBAM_003960)
- subI (Sulfate ABC transporter (sulfate-binding protein)): 3 of 11 genomes (BC1090, BH3127, Pjdr2_4823)
- cysT (Sulfate ABC transporter (permease)): 3 of 11 genomes (BC1092, BH3128, Pjdr2_4822)
- cysW (Sulfate ABC transporter (permease)): 3 of 11 genomes (BC1093, BH3129, Pjdr2_4821)
- ytlI (Transcriptional regulator, LysR family): 2 of 11 genomes (BSU29400, RBAM_030860)
- ytmJ (Sulfur containing amino acid ABC transporter binding lipoprotein): 2 of 11 genomes (BSU29380, RBAM_030840)
- ytmK (Sulfur-containing amino acid ABC transporter binding lipoprotein): 2 of 11 genomes (BSU29370, RBAM_030830)
- ytmO (putative monooxygenase): 2 of 11 genomes (BSU29330, RBAM_030790)
- ytnI (glutaredoxin): 2 of 11 genomes (BSU29320, RBAM_030780)
- ytnJ (Putative monooxygenase): 2 of 11 genomes (BSU29310, RBAM_030770)
- ytnL (Putative aminohydrolase): 2 of 11 genomes (BSU29290, Pjdr2_5227)
- ssuC (aliphatic sulfonate ABC transporter (permease)): 2 of 11 genomes (BSU08850, Pjdr2_6185)
- cysA (Sulfate ABC transporter (ATP-binding protein)): 2 of 11 genomes (BC1094, BH3130)
- cysL (Regulator of sulfur assimilation, activates cysJI expression): 2 of 11 genomes (BLi01300, Aflv_1598)
- yjjA (Uroporphyrinogen-III synthase (EC 4.2.1.75)): 1 of 11 genomes (OB1658)
- rbfK (RNA-binding riboflavin kinase): 1 of 11 genomes (BSU29300)
- ssuD (Alkanesulfonate monooxygenase (EC 1.14.14.5)): 1 of 11 genomes (BSU08860)
- BH1485 (Hypothetical protein): 1 of 11 genomes (BH1485)
- BH3125 (Hypothetical protein): 1 of 11 genomes (BH3125)
- BH3126 (Hypothetical protein): 1 of 11 genomes (BH3126)
